# receptor
Organism: Homo sapiens
Source: connectomeDB2020, role

Members (690):
- ABCA1, ACKR1, ACKR2, ACKR3, ACKR4, ACVR1, ACVR1B, ACVR1C, ACVR2A, ACVR2B, ACVRL1, ADAM11, ADAM22, ADAM23, ADCY1, ADCYAP1R1, ADGRE5, ADGRG1, ADGRL1, ADIPOR1, ADIPOR2, ADORA1, ADORA2B, ADRA2A, ADRA2B, ADRB2, AGR2, AGTR1, AGTR2, ALCAM, ALK, AMFR, AMHR2, APCDD1, APLNR, APLP2, APP, AR, ART1, ASGR1, ASGR2, ATP1A3, ATP5F1B, ATP6AP2, ATRN, AVPR1A, AVPR1B, AVPR2, AXL, BAMBI
- BCAM, BDKRB1, BDKRB2, BEX3, BMPR1A, BMPR1B, BMPR2, BOC, BRS3, BTLA, C3AR1, C5AR1, C5AR2, CADM1, CADM3, CALCR, CALCRL, CANX, CAV1, CCKAR, CCKBR, CCR1, CCR10, CCR2, CCR3, CCR4, CCR5, CCR6, CCR7, CCR8, CCR9, CCRL2, CD151, CD160, CD163, CD180, CD19, CD1A, CD1B, CD1D, CD2, CD200, CD200R1, CD200R1L, CD209, CD22, CD226, CD244, CD248, CD27
- CD274, CD28, CD300LB, CD320, CD33, CD36, CD38, CD4, CD40, CD44, CD46, CD47, CD48, CD5, CD53, CD55, CD6, CD63, CD69, CD7, CD72, CD74, CD79A, CD80, CD81, CD82, CD84, CD86, CD8A, CD9, CD93, CD96, CDH7, CDON, CEACAM1, CEACAM8, CFC1, CFC1B, CFTR, CHL1, CHRM3, CHRNA7, CKAP4, CLEC14A, CLEC1B, CLEC2B, CLEC2D, CLEC4M, CMKLR1, CMKLR2
- CNR1, CNTFR, CNTN1, CNTNAP1, CNTNAP2, COL13A1, CR1, CR2, CRHR1, CRHR2, CRIPTO, CRLF1, CRLF2, CRLF3, CRTAM, CSF1R, CSF2RA, CSF2RB, CSF3R, CSPG4, CTLA4, CX3CR1, CXADR, CXCR1, CXCR2, CXCR3, CXCR4, CXCR5, CXCR6, DAG1, DCBLD2, DCC, DCHS1, DDR1, DDR2, DIP2A, DPP4, DSC1, DSC3, DSG1, DSG2, DSG3, DSG4, DYSF, EDA2R, EDAR, EDNRA, EDNRB, EFNB1, EGFR
- ENG, ENO1, EPCAM, EPHA1, EPHA2, EPHA3, EPHA4, EPHA5, EPHA6, EPHA7, EPHA8, EPHB1, EPHB2, EPHB3, EPHB4, EPHB6, EPOR, ERBB2, ERBB3, ERBB4, F11R, F2R, F2RL1, F2RL2, F2RL3, F3, FAP, FAS, FCGR1A, FGFR1, FGFR2, FGFR3, FGFR4, FGFRL1, FLOT1, FLT1, FLT3, FLT4, FPR1, FPR2, FPR3, FSHR, FZD1, FZD10, FZD2, FZD3, FZD4, FZD5, FZD6, FZD7
- FZD8, FZD9, GALR1, GALR2, GALR3, GAS1, GCGR, GFRA1, GFRA2, GFRA3, GFRA4, GFRAL, GHR, GHRHR, GHSR, GIPR, GLP1R, GLP2R, GNRHR, GP1BA, GP6, GP9, GPC1, GPC4, GPC5, GPIHBP1, GPR135, GPR151, GPR19, GPR35, GPR37, GPR37L1, GPR39, GPR75, GRIN2D, GRM1, GRM5, GRPR, GUCY2C, GUCY2D, HAVCR1, HAVCR2, HCRTR1, HCRTR2, HHIP, HJV, HLA-F, HMMR, HRH4, HTR2C
- ICAM3, ICOS, ICOSLG, IFNAR1, IFNAR2, IFNGR1, IFNGR2, IFNLR1, IGF1R, IGF2R, IGFLR1, IL10RA, IL10RB, IL11RA, IL12RB1, IL12RB2, IL13RA1, IL13RA2, IL15RA, IL17RA, IL17RB, IL17RC, IL17RE, IL18R1, IL18RAP, IL1R1, IL1R2, IL1RAP, IL1RAPL1, IL1RL1, IL1RL2, IL20RA, IL20RB, IL21R, IL22RA1, IL22RA2, IL23R, IL27RA, IL2RA, IL2RB, IL2RG, IL31RA, IL3RA, IL4R, IL5RA, IL6R, IL6ST, IL7R, IL9R, INSR
- ITGA1, ITGA10, ITGA11, ITGA2, ITGA2B, ITGA3, ITGA4, ITGA5, ITGA6, ITGA7, ITGA8, ITGA9, ITGAD, ITGAE, ITGAL, ITGAM, ITGAV, ITGAX, ITGB1, ITGB2, ITGB3, ITGB4, ITGB5, ITGB6, ITGB7, ITGB8, JAM2, JAM3, JAML, JMJD6, KCNJ10, KCNJ15, KDR, KEL, KIR2DL1, KIR2DL3, KIR2DL4, KIR2DS4, KIR3DL1, KIR3DL2, KISS1R, KIT, KL, KLB, KLRB1, KLRC1, KLRC2, KLRD1, KLRF1, KLRF2
- KLRG1, KLRK1, KREMEN1, KREMEN2, L1CAM, LAG3, LAIR1, LAMA4, LAMP1, LAMP2, LDLR, LEPR, LGR4, LGR5, LGR6, LHCGR, LIFR, LILRA3, LILRA4, LILRB1, LILRB2, LINGO1, LMBR1L, LPAR1, LPAR2, LPAR3, LPAR4, LRFN3, LRFN5, LRP1, LRP11, LRP2, LRP4, LRP5, LRP6, LRP8, LRRC4, LRRC4C, LSR, LTBR, LTK, LY9, MAG, MARCO, MAS1, MC1R, MC2R, MC3R, MC4R, MC5R
- MCAM, MCHR1, MCHR2, MERTK, MET, MLNR, MMP24, MPL, MRC1, MRGPRX1, MRGPRX2, MST1R, MTNR1A, MTNR1B, MUSK, NCAM1, NCR1, NCR2, NCR3, NCSTN, NECTIN1, NECTIN2, NECTIN3, NECTIN4, NEO1, NGFR, NMBR, NMUR1, NMUR2, NOTCH1, NOTCH2, NOTCH3, NOTCH4, NPBWR1, NPBWR2, NPFFR1, NPFFR2, NPR1, NPR2, NPR3, NPSR1, NPY1R, NPY2R, NPY4R, NPY5R, NRCAM, NRP1, NRP2, NRXN1, NRXN2
- NRXN3, NT5E, NTRK1, NTRK2, NTRK3, NTSR1, NTSR2, OGFR, OLR1, OPRD1, OPRK1, OPRL1, OPRM1, OSMR, OXTR, P2RY12, P2RY14, PDCD1, PDGFRA, PDGFRB, PECAM1, PHEX, PILRA, PILRB, PITPNM3, PLA2R1, PLAUR, PLD2, PLG, PLGRKT, PLSCR1, PLSCR4, PLXDC1, PLXDC2, PLXNA1, PLXNA2, PLXNA3, PLXNA4, PLXNB1, PLXNB2, PLXNB3, PLXNC1, PLXND1, PRLHR, PRLR, PROCR, PROKR1, PROKR2, PRTG, PTCH1
- PTCH2, PTGDR, PTGDR2, PTH1R, PTH2R, PTK7, PTPRB, PTPRC, PTPRD, PTPRF, PTPRG, PTPRJ, PTPRK, PTPRM, PTPRS, PTPRZ1, PVR, PVRIG, QRFPR, RAMP1, RAMP2, RAMP3, RET, RGMB, RHBDL2, RNF43, ROBO1, ROBO2, ROBO3, ROBO4, ROR1, ROR2, RPSA, RTN4R, RTN4RL1, RTN4RL2, RXFP1, RXFP2, RXFP3, RXFP4, RYK, S1PR2, SCARB1, SCARF1, SCN5A, SCN8A, SCTR, SDC1, SDC2, SDC3
- SDC4, SELE, SELL, SELP, SIGLEC1, SIGLEC10, SIGLEC5, SIGLEC9, SIRPA, SIRPG, SLAMF1, SLAMF6, SLAMF7, SLC16A1, SLC16A7, SLC40A1, SMO, SORCS3, SORL1, SORT1, SPN, SSTR1, SSTR2, SSTR3, SSTR4, SSTR5, ST14, STRA6, STX1A, TACR1, TACR2, TACR3, TBXA2R, TEK, TFR2, TFRC, TGFBR1, TGFBR2, TGFBR3, THBD, THY1, TIE1, TIGIT, TLR2, TLR4, TLR5, TLR6, TMEM67, TMIGD2, TNFRSF10A
- TNFRSF10B, TNFRSF10C, TNFRSF10D, TNFRSF11A, TNFRSF11B, TNFRSF12A, TNFRSF13B, TNFRSF13C, TNFRSF14, TNFRSF17, TNFRSF18, TNFRSF19, TNFRSF1A, TNFRSF1B, TNFRSF21, TNFRSF25, TNFRSF4, TNFRSF6B, TNFRSF8, TNFRSF9, TREM1, TREM2, TRHR, TSHR, TSPAN1, TYRO3, TYROBP, UNC5A, UNC5B, UNC5C, UNC5D, UTS2R, VASN, VIPR1, VIPR2, VLDLR, VSIR, VTCN1, XCR1, ZNRF3